Relations of Homo sapiens ALDH1L1-AS2 in Comparative Toxicogenomics Database, through Pathway Commons

ALDH1L1-AS2 is affected by aflatoxin B1 [PMID 32234424]; benzo[a]pyrene [PMID 32234424].